N1-aminopropylagmatine (cpd23904) in ModelSEED biochemistry

formula C8H24N5, charge 3, mass 187.0; SMILES NC(=[NH2+])NCCCC[NH2+]CCC[NH3+]; InChIKey XYCUJKFFVBCJEF-UHFFFAOYSA-Q

Synonyms: 3-azaniumylpropyl-[4-(diaminomethylideneazaniumyl)butyl]azanium; N1-(3-aminopropyl)agmatine; N(1)-(3-aminoaminopropyl)agmatine(3+); N(1)-aminopropylagmatine; N1-(3-Aminopropyl)agmatine; [amino({4-[(3-ammoniopropyl)ammonio]butyl}amino)methylene]ammonium; [azaniumyl({4-[(3-azaniumylpropyl)azaniumyl]butyl}amino)methylene]azaniumyl

KEGG C20560; MetaCyc CPD-13489; ChEBI 64335

Formed in:
- H2O [inside] + ATP [inside] + N1-aminopropylagmatine [outside] => ADP [inside] + Phosphate [inside] + H+ [inside] + N1-aminopropylagmatine [inside] (rxn18667, EC 3.6.3.31)
- Agmatine + S-Adenosylmethioninamine <=> H+ + 5-Methylthioadenosine + N1-aminopropylagmatine (rxn22960, EC 2.5.1.-, 2.5.1.104)
Consumed in:
- H2O + N1-aminopropylagmatine => Urea + Spermidine (rxn22961, EC 3.5.3.-, 3.5.3.24)